Relations of Homo sapiens PGM5P3-AS1 in Comparative Toxicogenomics Database, through Pathway Commons

PGM5P3-AS1 is affected by propofol [PMID 35238236].